slc4a1a (ZFIN:ZDB-GENE-010525-1)
GO-CAM causal activity model. Organism: Danio rerio.

Annotated activities:
- slc4a1a acts causally upstream of or within embryonic hemopoiesis [mutant phenotype: PMID 9007251]
- slc4a1a acts causally upstream of or within erythrocyte differentiation [mutant phenotype: PMID 14608381]
- slc4a1a acts causally upstream of or within monoatomic anion transport [direct assay: PMID 16150548]
- slc4a1a has protein binding; input epb41b [physical interaction: PMID 17569566]